An enzyme

Reaction:
2 superoxide + 2 H+ = O2 + H2O2

Reactions in KEGG:
2 Superoxide + 2 H+ <=> Hydrogen peroxide + Oxygen (R00275)

Substrates:
superoxide; H+

Products:
O2; H2O2

The enzyme described above: superoxide dismutase
EC 1.15.1.1
Class: Oxidoreductases > Acting on superoxide as acceptor > Acting on superoxide as acceptor (only sub-subclass identified to date)
Systematic name: superoxide:superoxide oxidoreductase
Also called: superoxidase dismutase; copper-zinc superoxide dismutase; Cu-Zn superoxide dismutase; ferrisuperoxide dismutase; superoxide dismutase I; superoxide dismutase II; SOD; Cu,Zn-SOD; Mn-SOD; Fe-SOD; SODF; SODS; SOD-1; SOD-2; SOD-3; SOD-4; hemocuprein; erythrocuprein; cytocuprein; cuprein; hepatocuprein

Comment:
A metalloprotein; also known as erythrocuprein, hemocuprein or cytocuprein. Enzymes from most eukaryotes contain both copper and zinc; those from mitochondria and most prokaryotes contain manganese or iron.

Orthologs:
superoxide dismutase, Cu-Zn family (SOD3, K16627): human SOD3
nickel superoxide dismutase (sodN, K00518)
superoxide dismutase, Cu-Zn family (SOD1, K04565): human SOD1; budding yeast SOD1; Arabidopsis CSD1, CSD2, CSD3; E. coli sodC
superoxide dismutase, Fe-Mn family (SOD2, K04564): human SOD2; budding yeast MRP1, SOD2, RSM26; Arabidopsis MSD1, AT3G56350, FSD1, FSD3, FSD2; E. coli sodB, sodA

History:
EC 1.15.1.1 created 1972

References:
Keele BB Jr et al. Further characterization of bovine superoxide dismutase and its isolation from bovine heart. J Biol Chem 246:2875-80 (1971) PMID:4324341
Sawada Y et al. Preparation and physicochemical properties of green pea superoxide dismutase. Biochim Biophys Acta 268:305-12 (1972) PMID:4337330
Vance PG et al. Superoxide dismutase from Streptococcus mutans. Isolation and characterization of two forms of the enzyme. J Biol Chem 247:4782-6 (1972) PMID:4559499
